SynGO synapse annotation of Gpsm2
GO-CAM causal activity model. Organism: Rattus norvegicus.
Rationale: Figure 1: mPins ( mouse PINS, aka. LGN, gene GPSM2) interacts with SAP102 (DLG3) and PSD95 (DLG4) in Y2H and pulldown assays. Figure 5: Immunofluorescence imaging was used to investigate targeting of mPins (GPSM2) to dendritic spines. "mPins is enriched in dendritic spines where it colocalizes with native PSD-95 and SAP102" Figure S1: Immunogold electron microscopy in the CA1 region of the hippocampus in P10 rat brain sections showed synaptic subcellular localization to postsynaptic densities, as well as apical dendrites (including some vescicular structures, authors suggest early endosomes). Furthermore, RER and Golgi localization was observed.. Experimental description: species: authors refer to PMID: 11567040, which in turn refers to PMID: 11163274; "Briefly, hippocampi were dissected from E18 Sprague-Dawley rats (Harlan) and dissociated in 0.25% trypsin." antibody: "mPins antibodies were characterized previously PMID:11781568" "RNAi was carried out using siRNA as described PMID:11781568" to disambiguate the target gene; 1) referenced paper PMID:11781568 that generated the antibody also used siRNA to target LGN(PINS homolog); "The sequence of the region targeted for siRNA in human LGN cDNA is GCTGCAGTTCAAGTTGGAACT" 2) nucleotide BLAST confirms GenBank NM_001321038 as top-hit, "G protein signaling modulator 2 (GPSM2)" with synonyms "LGN; PINS" second antibody, denoted mPins420 in this paper, which was originally characterized in PMID:11832491 ; "For LGN antisera, a peptide from human LGN (Ser420-Lys449) was synthesized and conjugated for generation of rabbit polyclonal antisera using the Peptide Synthesis and Antibody Production Facility at the Medical University of South Carolina. The antisera were affinity-purified prior to use for immunoblotting and immunocytochemistry as described previously"
Gene products: Gpsm2

Annotated activities:
1. activity of Gpsm2 [cell-based assay, confocal microscopy, direct assay, electron microscopy, immunodetection assay: PMID 16299499]
   occurs in: postsynaptic density [PMID 16299499]